EC 4.2.3.87: alpha-guaiene synthase (BRENDA)
Reaction: (2E,6E)-farnesyl diphosphate = alpha-guaiene + diphosphate
Class: Lyases > Carbon-oxygen lyases > Acting on phosphates
Synonyms: Pat177, patchoulol synthase, PTS, TPS

Protein:
- Pogostemon cablin, Aquilaria crassna [Faraldos 2010, Kumeta 2010]
- Q49SP3 (patchouli); Pogostemon cablin [Deguerry 2006]
- VIT_19s0014g02590 (E0CSJ0) (cv. Shiraz, grown in the Nuriootpa Research vineyard, Barossa Valley, South Australia, and harvested at various times of the 2013 season); Vitis vinifera [Drew 2016]
- VIT_19s0014g02590 (E0CSJ0) (cv. Syrah, grown in the Iwaimura and Johnohira vineyards in Japan); Vitis vinifera [Takase 2016]

Natural substrates and products:
- (2E,6E)-farnesyl diphosphate -> alpha-guaiene + diphosphate; Vitis vinifera [Drew 2016]

Substrates and products:
- GC-MS libraries enable identification of the major products as alpha-guaiene (44%) and alpha-bulnesene (35%, also known as delta-guaiene). A number of minor products are also produced, putatively annotated as epiglobulol, gamma-gurjunene, and pogostol, that also exhibit the characteristic guaiene-type 5,7 bicyclic carbon skeleton of the peppery aroma compound rotundone. Substrate analysis of wild-type and mutant enzymes compared to selinene synthase, EC 4.2.3.86; Vitis vinifera [Drew 2016]
- (2E,6E)-farnesyl diphosphate -> alpha-guaiene + diphosphate (product: 13% yield); Aquilaria crassna [Kumeta 2010]
- (2E,6E)-farnesyl diphosphate -> alpha-guaiene + diphosphate (product: 13% yield with recombinant enzyme); Pogostemon cablin [Deguerry 2006]
- (2E,6E)-farnesyl diphosphate -> alpha-guaiene + diphosphate (product: main product with 29.4% yield); Pogostemon cablin [Faraldos 2010]

Metals and ions:
- Mg2+ (Mg2+ is slightly preferred to Mn2+ with maximum activity observed at 1 mM Mg2+ and dropping to less than 10% at 0.1 mM Mg2+); Pogostemon cablin [Deguerry 2006]
- Mn2+ (Mn2+ can substitute for Mg2+ at a concentration of 0.1 mM); Pogostemon cablin [Deguerry 2006]

Inhibitors (-):
- Mn2+ (concentrations higher than 0.1 mM are inhibitory); Pogostemon cablin [Deguerry 2006]

KM:
- 0.00445 mM for (2E,6E)-farnesyl diphosphate (pH 7.0, 30°C); Pogostemon cablin [Deguerry 2006]

kcat:
- 0.00043 s-1 for (2E,6E)-farnesyl diphosphate (pH 7.0, 30°C); Pogostemon cablin [Deguerry 2006]

Function:
- the T414 and V530 residues both contribute to the internal binding site of farnesyl diphosphate and are located on separate alpha-helices that contribute to the formation of the internal cavity comprising the FPP substrate-binding site. Molecular modelling of the two enzymes, selinene synthase (EC 4.2.3.86) and alpha-guayene synthase (EC 4.2.3.87) based on the TEAS template structure reveals that two of the varying amino acid positions are directly located in the active site, proximal to the location of FPP binding and subsequent catalysis, while the other four amino acid differences are located more peripherally, structure-function analysis; Vitis vinifera [Drew 2016]
- metabolism (enzyme produces alpha-guaiene, a precursor of rotundone, proposed pathway for (-)-rotundone biosynthesis overview. Analysis of the cultivars Syrah, grown in the Iwaimura and Johnohira vineyards in Japan, reveals that the expression levels of the mevalonate pathway genes, Vixadtis vinifera terpene synthase gene (VvTPS24) and cyxadtochrome P450 gene (CYP71BE5) in the final step of (-)-rotundone biosynthesis are not significantly difxadferent between samples from the two vineyards during grape maturation. In contrast, the farnesyl diphosxadphate synthase gene (FPPS) expression level is conxadsiderably higher in the grape exocarp from the Johnoxadhira vineyard than in that from the Iwaimura vineyard. Relationship between alpha-guaiene and (-)-rotundone accumulation during grape maturation in the grape exocarp, overview); Vitis vinifera [Takase 2016]
- physiological function (the enzyme produces alpha-guaiene, a precursor of rotundone); Vitis vinifera [Drew 2016]

Expression:
- up-regulated (the production of alpha-guaiene is induced by treatment with methyl jasmonate); Aquilaria crassna [Kumeta 2010]

Source tissue:
- berry; Vitis vinifera [Drew 2016, Takase 2016]
- exocarp; Vitis vinifera [Takase 2016]
- fruit; Vitis vinifera [Drew 2016, Takase 2016]
- leaf; Aquilaria crassna [Kumeta 2010]

Variants:
- the two polymorphisms within the active site of VvGuaS compared to VvPNSeInt (EC 4.2.3.86) correspond to T414S and V530M substitutions; Vitis vinifera [Drew 2016]
- T414S (site-directed mutagenesis, the mutant shows altered substrate specificity compared to the wild-type enzyme); Vitis vinifera [Drew 2016]
- T414S/V530M (site-directed mutagenesis, the mutant shows a guaiene synthase activity that is almost completely compromised, with only 5% of the volatile products comprising alpha-guaiene, and alpha-bulnesene not detectable. Instead, the major products are predominantly the 6,6 bicyclic sesquiterpenes selina-4,11-diene (40%), alpha-selinene (23%), epi-alpha-selinene (12%), and a hydroxylated selinene (9%) with the same reported RI as intermedeo); Vitis vinifera [Drew 2016]
- V530M (site-directed mutagenesis, the mutant shows altered substrate specificity compared to the wild-type enzyme); Vitis vinifera [Drew 2016]
- W144R/V241E/P296S/H337Y (inactive); Aquilaria crassna [Kumeta 2010]
- Y110S/V241E/P296S/H337Y (the mutant produces 34.1% alpha-guaiene, 1.3% alpha-humulene and 64.6% delta-guaiene); Aquilaria crassna [Kumeta 2010]
- Y110S/W144R/P296S/H337Y (inactive); Aquilaria crassna [Kumeta 2010]
- Y110S/W144R/V241E/H337Y (inactive); Aquilaria crassna [Kumeta 2010]
- Y110S/W144R/V241E/P296S (inactive); Aquilaria crassna [Kumeta 2010]
- Y110S/W144R/V241E/P296S/H337Y (the mutant produces 31.1% alpha-guaiene, 1.5% alpha-humulene and 67.4% delta-guaiene); Aquilaria crassna [Kumeta 2010]

Subunits:
- x * 55000, SDS-PAGE; Pogostemon cablin [Deguerry 2006]
- x * 64000, calculated from amino acid sequence; Pogostemon cablin [Deguerry 2006]

Molecular weight:
- 55000 Da (x * 55000, SDS-PAGE); Pogostemon cablin [Deguerry 2006]
- 64000 Da (x * 64000, calculated from amino acid sequence); Pogostemon cablin [Deguerry 2006]

pH optimum:
- 7-7.5; Pogostemon cablin [Deguerry 2006]

pH range:
- 7-9 (75% of the maximum activity is recorded at pH 8.0-9.0. Enzyme activity is dramatically reduced below pH 7.0, but is rather stable above this pH value); Pogostemon cablin [Deguerry 2006]

Temperature optimum:
- 40 °C; Pogostemon cablin [Deguerry 2006]

Temperature range:
- 20-40 °C (at 30°C, the enzymatic activity is less than 60% of the activity measured at 40°C and at 20°C this value is 30%); Pogostemon cablin [Deguerry 2006]

Cloning:
- expressed in Escherichia coli; Pogostemon cablin [Deguerry 2006]
- expressed in Escherichia coli BL21 (DE3) Codon Plus-RIL cells; Aquilaria crassna [Kumeta 2010]
- gene TPS24, quantitative real-time RT-PCR expression analxadysis; Vitis vinifera [Takase 2016]
- gene VvGuaS, which is a polymorphic variant of the VvTPS24 gene, sequence comparisons and phylogenetic analysis, Agrobacterium-mediated transient expression of VvTPS24 cDNA in Nicotiana benthamiana leaves; Vitis vinifera [Drew 2016]

Purification:
- Ni-NTA column chromatography, gel filtration; Aquilaria crassna [Kumeta 2010]
- Ni2+ affinity column chromatography; Pogostemon cablin [Deguerry 2006]

Names used:
- Pat177 (recombinant enzyme); Pogostemon cablin [Deguerry 2006]
- patchoulol synthase; Pogostemon cablin [Deguerry 2006]
- PTS; Pogostemon cablin [Faraldos 2010]
- TPS; Aquilaria crassna [Kumeta 2010]
- TPS24; Vitis vinifera [Drew 2016]
- VIT_19s0014g02590; Vitis vinifera [Drew 2016, Takase 2016]
- VvGuaS; Vitis vinifera [Drew 2016]
- VvTPS24; Vitis vinifera [Drew 2016, Takase 2016]

References:
[Deguerry 2006] Deguerry, F.; Pastore, L.; Wu, S.; Clark, A.; Chappell, J.; Schalk, M. The diverse sesquiterpene profile of patchouli, Pogostemon cablin, is correlated with a limited number of sesquiterpene synthases (2006), Arch. Biochem. Biophys., 454, 123-136.
[Faraldos 2010] Faraldos, J.A.; Wu, S.; Chappell, J.; Coates, R.M. Doubly deuterium-labeled patchouli alcohol from cyclization of singly labeled [2-(2)H(1)]farnesyl diphosphate catalyzed by recombinant patchoulol synthase (2010), J. Am. Chem. Soc., 132, 2998-3008.
[Kumeta 2010] Kumeta, Y.; Ito, M. Characterization of delta-guaiene synthases from cultured cells of Aquilaria, responsible for the formation of the sesquiterpenes in agarwood (2010), Plant Physiol., 154, 1998-2007.
[Drew 2016] Drew, D.P.; Andersen, T.B.; Sweetman, C.; M?ller, B.L.; Ford, C.; Simonsen, H.T. Two key polymorphisms in a newly discovered allele of the Vitis vinifera TPS24 gene are responsible for the production of the rotundone precursor ?-guaiene (2016), J. Exp. Bot., 67, 799-808 .
[Takase 2016] Takase, H.; Sasaki, K.; Ikoma, G.; Kobayashi, H.; Matsuo, H.; Suzuki, S.; Takata, R. Farnesyl diphosphate synthase may determine the accumulation level of (-)-rotundone in Syrah grapes (2016), Vitis, 55, 99-106 .